RHEA:50692: alpha-maltose-1-phosphate synthase

Enzyme classification: EC 2.4.1.342, alpha-maltose-1-phosphate synthase
Equation: ADP-alpha-D-glucose + alpha-D-glucose 1-phosphate = alpha-maltose 1-phosphate + ADP + H(+)
Participants:
- ADP-alpha-D-glucose [ADP α-D-glucoside(2−)]: CHEBI:57498; formula C16H23N5O15P2, charge -2; SMILES Nc1ncnc2c1ncn2[C@@H]1O[C@H](COP(=O)([O-])OP(=O)([O-])O[C@H]2O[C@H](CO)[C@@H](O)[C@H](O)[C@H]2O)[C@@H](O)[C@H]1O
- alpha-D-glucose 1-phosphate [α-D-glucose 1-phosphate(2−)]: CHEBI:58601; formula C6H11O9P, charge -2; SMILES O=P([O-])([O-])O[C@H]1O[C@H](CO)[C@@H](O)[C@H](O)[C@H]1O
- alpha-maltose 1-phosphate [maltose 1-phosphate(2−)]: CHEBI:63576; formula C12H21O14P, charge -2; SMILES O=P([O-])([O-])O[C@H]1O[C@H](CO)[C@@H](O[C@H]2O[C@H](CO)[C@@H](O)[C@H](O)[C@H]2O)[C@H](O)[C@H]1O
- ADP [ADP(3−)]: CHEBI:456216; formula C10H12N5O10P2, charge -3; SMILES Nc1ncnc2c1ncn2[C@@H]1O[C@H](COP(=O)([O-])OP(=O)([O-])[O-])[C@@H](O)[C@H]1O
- H(+) [hydron]: CHEBI:15378; formula H, charge 1; SMILES [H+]
Reaction SMILES (left to right): NC1=NC=NC2=C1N=CN2[C@@H]1O[C@H](COP(=O)([O-])OP(=O)([O-])O[C@H]2O[C@H](CO)[C@@H](O)[C@H](O)[C@H]2O)[C@@H](O)[C@H]1O.O=P([O-])([O-])O[C@H]1O[C@H](CO)[C@@H](O)[C@H](O)[C@H]1O>>O=P([O-])([O-])O[C@H]1O[C@H](CO)[C@@H](O[C@H]2O[C@H](CO)[C@@H](O)[C@H](O)[C@H]2O)[C@H](O)[C@H]1O.NC1=NC=NC2=C1N=CN2[C@@H]1O[C@H](COP(=O)([O-])OP(=O)([O-])[O-])[C@@H](O)[C@H]1O.[H+]
Status: approved, chemically balanced.
Cross-references: MetaCyc RXN-18305

Enzymes curated in Swiss-Prot (3 proteins, 3 organisms):
- Mycobacterium tuberculosis (strain ATCC 25618 / H37Rv): glgM, Alpha-maltose-1-phosphate synthase (P9WMZ1; experimental; PMID:27513637)
- Mycobacterium tuberculosis (strain CDC 1551 / Oshkosh): glgM, Alpha-maltose-1-phosphate synthase (P9WMZ0; by similarity)
- Mycolicibacterium smegmatis (strain ATCC 700084 / mc(2)155) (Mycobacterium smegmatis): glgM, Alpha-maltose-1-phosphate synthase (A0R2E2; curator inference; PMID:27513637)

Literature: PMID:27513637, PMID:38487862
